Relations of Homo sapiens TFR2 in Comparative Toxicogenomics Database, through Pathway Commons
Pathway Commons computed the links between genes from records about chemicals. Many just mean that two genes share a chemical or a treatment in the cited papers.

TFR2 has its expression controlled by NOG [PMID 27188386].
TFR2 is affected by 4,4'-sulfonyldiphenol [PMID 27685785]; Arsenic [PMID 28242323]; BKM120 [PMID 36139627]; CGS 15943 [PMID 25633564]; N(alpha)-methyl-L-tryptophan [PMID 31054353]; N-Nitrosopyrrolidine [PMID 32234424]; Resveratrol [PMID 23557933]; acrylamide [PMID 28959563, 32763439]; aflatoxin B1 [PMID 27153756]; benzo[a]pyrene [PMID 19770486, 27901495, 32234424]; benzo[e]pyrene [PMID 30157460]; chromium(6+) [PMID 17382205]; cyclosporin A [PMID 25562108]; desferrioxamine B [PMID 25633564]; dorsomorphin [PMID 25633564, 27188386]; ferric ammonium citrate [PMID 25633564]; kenpaullone [PMID 25633564]; methapyrilene [PMID 28935588, 30157460]; nickel sulfate [PMID 17382205]; phenethyl isothiocyanate [PMID 26678675]; potassium chromate [PMID 17382205]; quercetin [PMID 21632981]; sotorasib [PMID 36139627]; trametinib [PMID 36139627]; valproic acid [PMID 20546886, 23179753, 26272509, 27188386, 29154799].
TFR2 is in a complex with HFE.